Complex: Mitochondrial calcium uniporter complex
Organism: Drosophila melanogaster
Complex Portal accession: CPX-2333
Also called: Uniplex complex

Highly selective, inward-rectifying Ca2+ channel located on the inner mitochondrial membrane. The uniporter is quiescent in resting cellular conditions and becomes activated only when local Ca2+ levels rise above approximately 1 microM with the MCU tetramer forming a calcium-conducting pore. Ca2+ uptake is driven by the large negative inner mitochondrial membrane potential generated by proton pumping into the intermembrane space by the electron transport chain.

Properties: MCU forms a Ca2+-conducting pore with EMRE subunits attached to its periphery. EF-hand motif containing proteins MICU1 and MICU3 bind Ca2+. They inhibit channel activity at low Ca2+ concentrations and act as gatekeepers by sensing elevations in cytosolic Ca2+ levels and increase opening.

Gene Ontology: uniplex complex (GO:1990246); calcium ion binding (GO:0005509); uniporter activity (GO:0015292); calcium import into the mitochondrion (GO:0036444); mitochondrial calcium ion homeostasis (GO:0051560); mitochondrial inner membrane (GO:0005743)

Components:
1. MICU3 (UniProt A0A0B4KHF1)
2. MICU1 (Calcium uptake protein 1 homolog, mitochondrial, UniProt A2VEI2)
3. EMRE (Essential MCU regulator, mitochondrial, UniProt Q7JX57)
4. MCU (Calcium uniporter protein, mitochondrial, UniProt Q8IQ70)

Evidence: biological system reconstruction evidence based on inference from background scientific knowledge used in manual assertion (ECO:0005547)
References: PMID 28726639, PMID 31042479